Reaction: H+ + NADPH + 7,8-Dihydropteroylpentaglutamate <-> NADP+ + 5,6,7,8-Tetrahydropteroylpentaglutamate (SABIO-RK)

Bos taurus: dihydrofolate reductase (EC 1.5.1.3), DHFR (P00376). Source: 13C and 15N nuclear magnetic resonance evidence of the ionization state of substrates bound to bovine dihydrofolate reductase (PMID 2322563).
  H+ + NADPH + 7,8-Dihydropteroylpentaglutamate => 5,6,7,8-Tetrahydropteroylpentaglutamate + NADP+; pH 6; kcat 5.8 ± 0.2 s^-1, Km(7,8-Dihydropteroylpentaglutamate) 2.5e-06 ± 2.6e-07 M, concentration(NADPH) 0.0001 M